A glycan

## Properties
Mass: 1471.3
Composition: (LAraf)4 (Xyl)7

The glycan described above: (LAraf)4 (Xyl)7
KEGG glycan G05057

## Cross-references
CCSD
GlyTouCan: G82294PG
JCGGDB: JCGG-STR011382
